Drug: Darvadstrocel (INN)
KEGG drug D11397
Also called: Alofisel (TN)

## Properties
Type: Cellular therapy product

## Efficacy
Anti-inflammatory

## Classification
Anatomical Therapeutic Chemical (ATC) classification > L ANTINEOPLASTIC AND IMMUNOMODULATING AGENTS > L04 IMMUNOSUPPRESSANTS > L04A IMMUNOSUPPRESSANTS > L04AX Other immunosuppressants > L04AX08 Darvadstrocel
New drug approvals in Europe [br08329.html] > European public assessment reports (EPAR) authorised medicine
New drug approvals in Europe [br08329.html] > Cellular and gene therapy products
New drug approvals in Japan [br08318.html] > Cellular and gene therapy products
New drug approvals in the USA, Europe and Japan [br08328.html] > Approval dates by FDA, EMA and PMDA

## Comment
Treatment of complex perianal fistulas in adult patients with Crohn's disease (a disease causing inflammation of the gut)
ATC code: L04AX08

## Cross-references
PubChem: 384585375
» Japanese version   » Back
